Ortholog: non-heme chloroperoxidase
KEGG ortholog K00433
Symbol: cpo
EC: 1.11.1.10

Functional classification:
KEGG Orthology (KO) > Not Included in Pathway or Brite > Unclassified: metabolism > Enzymes with EC numbers
Enzymes > 1. Oxidoreductases > 1.11  Acting on a peroxide as acceptor > 1.11.1  Peroxidases > 1.11.1.10  chloride peroxidase

Genes in model organisms:
Pseudomonas aeruginosa PAO1: cpo
Synechocystis sp. PCC 6803: sll5080, slr0314

Cross-references:
COG: COG0596
GO: 0016691

References:
Kirner S et al. The non-haem chloroperoxidase from Pseudomonas fluorescens and its relationship to pyrrolnitrin biosynthesis. Microbiology 142 ( Pt 8):2129-35 (1996) PMID:8760926
